# SUMO-interacting motif-containing protein 1
KEGG ortholog K28408
Symbol: SIMC1

Genes in model organisms:
* Homo sapiens (human): SIMC1
* Rattus norvegicus (rat): Simc1
